# 3b+UBB
Organism: Homo sapiens
Identifier: complex of P0CG47_P59633

Regulation collected from pathway and interaction resources:
1. ADRM1+PSMA1+PSMA2+PSMA3+PSMA4+PSMA5+PSMA6+PSMA7+PSMB1+PSMB2+PSMB3+PSMB4+PSMB5+PSMB6+PSMB7+PSMC1+PSMC2+PSMC3+PSMC4+PSMC5+PSMC6+PSMD1+PSMD11+PSMD12+PSMD13+PSMD14+PSMD2+PSMD3+PSMD4+PSMD6+PSMD7+PSMD8+SEM1 complex inhibits 3b+UBB [SIGNOR; PMID 15571818]